Pathway figure: Hydrogen enhances the expression of a wide variety of fatty acid metabolism-related genes
Paper: Molecular hydrogen stimulates the gene expression of transcriptional coactivator PGC-1α to enhance fatty acid metabolism. Naomi Kamimura, et al. NPJ Aging Mech Dis. 2016;2:16008. PMC5515010, F2

Caption: Hydrogen enhances the expression of a wide variety of fatty acid metabolism-related genes. Differentially expressed genes identified in the KEGG pathway database related to the fatty acid metabolic pathway are shown. Genes for which the expression was significantly increased by H2-water in the pathway are indicated in yellow: (1) carnitine palmitoyltransferase 1a, liver (Cpt1a); (2) acyl-coenzyme A oxidase 1, palmitoyl (Acox1); (3) acetyl-coenzyme A acyltransferase (Acaa1a, Acaa1b); (4) dodecenoyl-coenzyme A delta isomerase (3, 2-trans-enoyl-coenyme A isomerase) (Dci), peroxisomal delta3, delta2-enoyl-coenzyme A isomerase (Peci); (5) aldehyde dehydrogenase (Aldh1a1, Aldh3a2, Aldh1l1); (6) cytochrome P450, family 4, subfamily a, polypeptide (Cyp4a32, Cyp4a31, Cyp4a10).
